Automatic matches of the figure's words to Homo sapiens gene names (unchecked): PTPN2, UBE2N, IKBKG, STAT3, MAPK14, TAB1, NOD2, RIPK2, TXK, IL12A, DAP, IL23A, IL12B, IL31RA

Caption: Host genes with reproducible microbiome associations across cohorts. Network analysis of host signaling and metabolic pathways enriched for association with microbial taxa (FDR <0.25, Matthew’s correlation test). The visualization of gene-gene interaction network for the subset of 49 genes with significantly conserved directionalities of association with the microbiome is supported by several types of gene-gene connection []. This enrichment analysis identified enriched functional networks in innate immune response, inflammatory response, and the JAK-STAT pathway, all of which play roles in immune response to pathogen infection [].
Paper: Complex host genetics influence the microbiome in inflammatory bowel disease. Dan Knights, et al. Genome Med. 2014;6(12):107. PMC4292994, Figure 3
Pathway figure: Host genes with reproducible microbiome associations across cohorts
